Spermidine biosynthesis in Clostridium perfringens (strain ATCC 13124 / DSM 756 / JCM 1290 / NCIMB 6125 / NCTC 8237 / Type A)

Class: Amine and polyamine biosynthesis

Sub-pathway: spermidine from putrescine
Step 1 of 1: Polyamine aminopropyltransferase, gene speE (CPF_0529), UniProt Q0TTQ7, EC 2.5.1.16
  S-adenosyl 3-(methylsulfanyl)propylamine + putrescine = S-methyl-5'-thioadenosine + spermidine + H(+) [RHEA:12721]
  Location: Cytoplasm
  Evidence for the pathway: by sequence model
